Organism: Homo sapiens

Regulation collected from pathway and interaction resources:
MAPK7 (Mitogen-activated protein kinase 7) activates [this gene product] [SIGNOR, iPTMnet; PMID 19365559]
Signalling regulators without a cited paper, each activates [this gene product]: CTNNB1 [Wang]; RGMA [KEGG]
CTNNB1 (Catenin beta-1) induces transcription of [this gene product] [NTNU.Curated, Pavlidis2021, TFactS; PMID 15031118, 15142975]
HES1 (Transcription factor HES-1) represses transcription of [this gene product] [ExTRI, NTNU.Curated, SIGNOR; PMID 10804175, 30030829]
HES5 (Transcription factor HES-5) represses transcription of [this gene product] [ExTRI, GEREDB, NTNU.Curated, SIGNOR; PMID 10804175, 30030829]
CHD8 (ATP-dependent chromatin remodeler CHD8) represses transcription of [this gene product] [SIGNOR; PMID 32839322]
DMRTA2 (Doublesex- and mab-3-related transcription factor A2) induces transcription of [this gene product] [ExTRI, NTNU.Curated; PMID 22023386]
EZH2 (Histone-lysine N-methyltransferase EZH2) induces transcription of [this gene product] [ExTRI, NTNU.Curated; PMID 20078939]
LEF1 (Lymphoid enhancer-binding factor 1) induces transcription of [this gene product] [ExTRI, NTNU.Curated; PMID 15031118]
NEUROG3 (Neurogenin-3) induces transcription of [this gene product] [GEREDB, SIGNOR; PMID 19028584]
RBPJ (Recombining binding protein suppressor of hairless) induces transcription of [this gene product] [TFactS; PMID 9133387]
TCF7L1 (Transcription factor 7-like 1) represses transcription of [this gene product] [Pavlidis2021; PMID 24832538]
hsa-let-7i targets the mRNA of [this gene product] [miRTarBase; PMID 23884650]
Binding partners, no direction known: SMAD1 [HPRD, SPIKE; PMID 11239394, 16189514]; TCF12 [HINT, HuRI; PMID 33961781]; TCF4 [HINT, IntAct; PMID 33961781, 25416956]

Intercellular roles and location: intracellular
SIGNOR pathways: Retinoic acid Signaling

Target: NEUROG1
Identifier: Q92886
Protein name: Neurogenin-1